Pathway: peptidyl-diphthamide biosynthesis
Organism: Drosophila melanogaster (Fruit fly)

Class: Protein modification

Member: Diphthamide biosynthesis protein 3, gene Dph3, UniProt Q9VGQ9
  [3Fe-4S](1+)-[protein] + Fe(2+)-[Dph3] = [3Fe-4S](0)-[protein] + Fe(3+)-[Dph3] [RHEA:71235]
  2 [3Fe-4S](0)-[protein] + 2 Fe(2+)-[Dph3] + NADH = 2 [4Fe-4S](1+)-[protein] + 2 [Dph3] + NAD(+) + H(+) [RHEA:71239]
  Cofactors: Fe(2+)
  Function: Required for the first step of diphthamide biosynthesis, a post-translational modification of histidine which occurs in elongation factor 2. Dph1 and Dph2 transfer a 3-amino-3-carboxypropyl (ACP) group from S-adenosyl-L-methionine (SAM) to a histidine residue, the reaction is assisted by a reduction system comprising Dph3 and a NADH-dependent reductase. Acts as an electron donor to reduce the Fe-S cluster in Dph1-Dph2 keeping the [4Fe-4S] clusters in the active and reduced state. Restores iron to Dph1-Dph2 iron-sulfur clusters which have degraded from [4Fe-4S] to [3Fe-4S] by donating an iron atom to reform [4Fe-4S] clusters, in a manner dependent on the presence of elongation factor 2 and SAM. Associates with the elongator complex and is required for tRNA Wobble base modifications mediated by the elongator complex. The elongator complex is required for multiple tRNA modifications, including mcm5U (5-methoxycarbonylmethyl uridine), mcm5s 2U (5-methoxycarbonylmethyl-2-thiouridine), and ncm5U (5-carbamoylmethyl uridine).
  Evidence for the pathway: curator inference
